Organism: Histophilus somni (strain 129Pt) (Haemophilus somnus)

Member: tRNA sulfurtransferase, gene thiI (HS_0902), UniProt Q0I3G4, EC 2.8.1.4
  [ThiI sulfur-carrier protein]-S-sulfanyl-L-cysteine + a uridine in tRNA + 2 reduced [2Fe-2S]-[ferredoxin] + ATP + H(+) = [ThiI sulfur-carrier protein]-L-cysteine + a 4-thiouridine in tRNA + 2 oxidized [2Fe-2S]-[ferredoxin] + AMP + diphosphate [RHEA:24176]
  [ThiS sulfur-carrier protein]-C-terminal Gly-Gly-AMP + S-sulfanyl-L-cysteinyl-[cysteine desulfurase] + AH2 = [ThiS sulfur-carrier protein]-C-terminal-Gly-aminoethanethioate + L-cysteinyl-[cysteine desulfurase] + A + AMP + 2 H(+) [RHEA:43340]
  Location: Cytoplasm
  Evidence for the pathway: by sequence model

Sub-pathway: 4-methyl-5-(2-phosphoethyl)-thiazole from 5-(2-hydroxyethyl)-4-methylthiazole
Step 1 of 1: Hydroxyethylthiazole kinase, gene thiM (HS_0092), UniProt Q0I129, EC 2.7.1.50
  5-(2-hydroxyethyl)-4-methylthiazole + ATP = 4-methyl-5-(2-phosphooxyethyl)-thiazole + ADP + H(+) [RHEA:24212]
  Cofactors: Mg(2+)
  Evidence for the pathway: by sequence model

Sub-pathway: thiamine phosphate from 4-amino-2-methyl-5-diphosphomethylpyrimidine and 4-methyl-5-(2-phosphoethyl)-thiazole
Step 1 of 1: Thiamine-phosphate synthase, gene thiE (HS_0090), UniProt Q0I131, EC 2.5.1.3
  2-[(2R,5Z)-2-carboxy-4-methylthiazol-5(2H)-ylidene]ethyl phosphate + 4-amino-2-methyl-5-(diphosphooxymethyl)pyrimidine + 2 H(+) = thiamine phosphate + CO2 + diphosphate [RHEA:47844]
  2-(2-carboxy-4-methylthiazol-5-yl)ethyl phosphate + 4-amino-2-methyl-5-(diphosphooxymethyl)pyrimidine + 2 H(+) = thiamine phosphate + CO2 + diphosphate [RHEA:47848]
  4-methyl-5-(2-phosphooxyethyl)-thiazole + 4-amino-2-methyl-5-(diphosphooxymethyl)pyrimidine + H(+) = thiamine phosphate + diphosphate [RHEA:22328]
  Cofactors: Mg(2+)
  Evidence for the pathway: by sequence model

Pathway: thiamine diphosphate biosynthesis (cofactor biosynthesis) in Histophilus somni (strain 129Pt) (Haemophilus somnus).
